Candidate Homo sapiens genes, from OCR of the figure and alias matching: CDH1, CDH5, ZEB1, ZEB2
Candidate Mus musculus genes, from OCR of the figure and alias matching: Cdh1, Cdh5, Zeb1, Zeb2

Caption: Complete vs. partial EMT/EndoMT. Epithelial and endothelial cells comprise the quiescent epithelium and endothelium respectively and utilize junctional proteins to maintain connections. Once transcriptional reprogramming is initiated, an event led by the EMT/EndoMT-transcription factors Slug, Snail, Twist and Zeb1/2, the epithelial/endothelial cells lose apical-basal polarity, sever intercellular junctions and become motile cells. However, the regulatory signal(s) that determine whether these cells undergo a complete EMT/EndoMT or partial EMT/EndoMT remains unclear. In the case of sprouting angiogenesis, the contact-dependent Notch signaling pathway may have a major role to play in this process.
Paper: A role for partial endothelial-mesenchymal transitions in angiogenesis?. Katrina M. Welch-Reardon, et al. Arterioscler Thromb Vasc Biol. ;35(2):303-308. PMC4911209, F1
Pathway figure: Complete vs
